# Hepatitis C virus core protein
KEGG ortholog K22271
Symbol: Core

Pathways:
- Viral genome structure (map03230)
- Virion - Hepatitis viruses (map03272)
- Hepatitis C (map05160)
- Viral carcinogenesis (map05203)

Networks:
- Hepatitis C virus (HCV) (nt06163)
- IFN signaling (cancer) (nt06222)
- Hepatocellular carcinoma (nt06263)
- TNF signaling (nt06516)
- TLR signaling (nt06517)
- Apoptosis (nt06524)
- HCV core to TNF-NFKB signaling pathway (N00269)
- HCV Core to IFN signaling pathway (N00270)
- HCV Core to ERK signaling pathway (N00518)
- HCV Core to ERK signaling pathway (N00519)
- HCV Core to p21-cell cycle G1/S (N00521)
- HCV Core to p21-cell cycle G1/S (N00523)
- HCV Core to crosstalk between extrinsic and intrinsic apoptotic pathways (N00527)
- HCV core to extrinsic apoptotic pathway (N00528)
- HCV core to RXRA/PPARA-mediated transcription (N00529)
- HCV core to RXRA/LXRA-mediated transcription (N00530)

Functional classification:
- KEGG Orthology (KO) > Brite Hierarchies > Viral protein families > Viral proteins
- Viral proteins > +ssRNA viruses > Hepatitis C virus (Hepacivirus C)

References:
- Gouklani H et al. Identification of specific regions in hepatitis C virus core, NS2 and NS5A that genetically interact with p7 and co-ordinate infectious virus production. J Viral Hepat 20:e66-71 (2013) doi:10.1111/jvh.12004
- Scheel TK and Rice CM. Understanding the hepatitis C virus life cycle paves the way for highly effective therapies. Nat Med 19:837-49 (2013) doi:10.1038/nm.3248
